Apolipoproteins
Organism: Homo sapiens
Source: HGNC, mainclass

Members (21):
APOA1, APOA2, APOA4, APOA5, APOB, APOC1, APOC2, APOC3, APOC4, APOD, APOE, APOF, APOH, APOL1, APOL2, APOL3, APOL4, APOL5, APOL6, APOM, APOO